Protein: CAVIN1 (caveolae associated protein 1)
Species: Homo sapiens
Database: PhosphoSitePlus regulatory sites
Protein type: Transcription initiation complex
UniProt: Q6NZI2

Modified sites with a known effect (3):
- K289 acetylation: VPAERREkLKTSRDK | domain PTRF_SDPR | function: molecular association, regulation; intracellular localization | protein binding: HSL (induced) | note: induces lipolysis | PMID 28559430
- K291 acetylation: AERREKLkTSRDKLR | domain PTRF_SDPR | function: molecular association, regulation; intracellular localization | protein binding: HSL (induced) | note: induces lipolysis | PMID 28559430
- K296 acetylation: KLKTSRDkLRKSFTP | domain PTRF_SDPR | function: molecular association, regulation; intracellular localization | protein binding: HSL (induced) | note: induces lipolysis | PMID 28559430
